Schematic diagram is a hypothetical depiction of the H3 receptor-mediated signalling pathways in the CNS and their probable implications
Histamine H3 receptor antagonists in relation to epilepsy and neurodegeneration: a systemic consideration of recent progress and perspectives. M Bhowmik, et al. Br J Pharmacol. 2012 Dec;167(7):1398-1414. PMC3514756, F1

The schematic diagram is a hypothetical depiction of the H3 receptor-mediated signalling pathways in the CNS and their probable implications. Activation of H3 receptor, constitutively or in presence of an agonist, leads to the activation of many Gi/o-associated intracellular pathways. Active Gi/o-proteins negatively couple AC, thereby inhibiting the cAMP/PKA cascade and subsequent lowering of cAMP responsive element binding protein (CREB), a pro-survival transcription factor. Reduction in PKA activity may decrease release of neurotransmitters, for example histamine (HA), GABA, etc. Additionally, H3 receptor activation also activates PI3K and MAPK pathways. Activated PI3K then activates Akt, a serine threonine kinase, which phosphorylates and hence inactivates pro-apoptotic GSK-3β. In the MAPK pathway, especially p44 and p42 MAPK (ERK1/2) are coupled to H3 receptors; activated ERK has also been linked to epilepsy. The other three pathways known so far that are modulated upon H3 receptor activation include increased activity of the enzyme PLA2, whose inhibition confers neuroprotection in epileptic models; mobilization of intracellular Ca2+[Ca2+]i; and finally the inhibition of Na+/H+ exchanger (NHE), a protein that buffers intra-neuronal pH and it's defective functioning is also implicated in epilepsy. Also, H3 receptors possibly influence the function of other GPCRs and vice versa (e.g. dopamine D1 receptor) by virtue of cross talk in heteromer containing cells.
